One subsystem of Sco-GEM, a genome-scale metabolic model of Streptomyces coelicolor A3(2): 19 reactions and 3 genes.
The model file names no subsystems; reactions are grouped by the subsystem or pathway that their identifiers have in BiGG, VMH, KEGG or MetaCyc, so a group may be only a fragment of its pathway.

- 3-Oxoisononanoyl-[acyl-carrier protein] + Dihydroxyacetone phosphate => 2-oxo-3-(phosphonooxy)propyl 8-methyl-3-oxononanoate + apoprotein in the cytoplasm. Acyl-transferase (using beta keto-acyl ACP precursor), encoded by SCO6266.
- 2-oxo-3-(phosphonooxy)propyl 8-methyl-3-oxononanoate => H2O + (4-(6-methylheptanoyl)-5-oxo-2,5-dihydrofuran-3-yl)methyl dihydrogen phosphate in the cytoplasm. Aldol condensation SCB1 precursor (infered as spontaneous), spontaneous (no gene).
- H+ + (4-(6-methylheptanoyl)-5-oxo-2,5-dihydrofuran-3-yl)methyl dihydrogen phosphate + NADPH => ((3S,4S)-4-(6-methylheptanoyl)-5-oxotetrahydrofuran-3-yl)methyl dihydrogen phosphate + NADP+ in the cytoplasm. Butenolide phosphatase reductase (SCB1 precursor), encoded by SCO6267.
- H2O + ((3S,4S)-4-(6-methylheptanoyl)-5-oxotetrahydrofuran-3-yl)methyl dihydrogen phosphate => A-factor: (4R)-4-(hydroxymethyl)-3-(6-methylheptanoyl)oxolan-2-one + Phosphate in the cytoplasm. SCB1 precursor phosphatase, no gene assigned.
- A-factor: (4R)-4-(hydroxymethyl)-3-(6-methylheptanoyl)oxolan-2-one + H+ + NADPH => NADP+ + SCB1: (3S,4R)-3-((R)-1-hydroxy-6-methylheptyl)-4-(hydroxymethyl)dihydrofuran-2(3H)-one in the cytoplasm. Beta-keto-acid-CoA/ACP reductase, encoded by SCO6264.
- SCB1: (3S,4R)-3-((R)-1-hydroxy-6-methylheptyl)-4-(hydroxymethyl)dihydrofuran-2(3H)-one [cytoplasm] => SCB1: (3S,4R)-3-((R)-1-hydroxy-6-methylheptyl)-4-(hydroxymethyl)dihydrofuran-2(3H)-one [extracellular]. SCB1 transport (diffusible molecule), spontaneous (no gene).
- 2-oxo-3-(phosphonooxy)propyl 8-methyl-3-oxononanoate => (4-(6-methyloctanoyl)-5-oxo-2,5-dihydrofuran-3-yl)methyl dihydrogen phosphate + H2O in the cytoplasm. Aldol condensation SCB3 precursor (infered as spontaneous), spontaneous (no gene).
- (4-(6-methyloctanoyl)-5-oxo-2,5-dihydrofuran-3-yl)methyl dihydrogen phosphate + H+ + NADPH => (3S,4S)-4-(6-methyloctanoyl)-5-oxotetrahydrofuran-3-yl)methyl dihydrogen phosphate + NADP+ in the cytoplasm. Butenolide phosphatase reductase (SCB3 precursor), encoded by SCO6267.
- (3S,4S)-4-(6-methyloctanoyl)-5-oxotetrahydrofuran-3-yl)methyl dihydrogen phosphate + H2O => (3S,4R)-4-(hydroxymethyl)-3-(6-methyloctanoyl)dihydrofuran-2(3H)-one + Phosphate in the cytoplasm. SCB3 precursor phosphatase, no gene assigned.
- (3S,4R)-4-(hydroxymethyl)-3-(6-methyloctanoyl)dihydrofuran-2(3H)-one + H+ + NADPH => NADP+ + SCB3: (3S,4R)-3-((1R)-1-hydroxy-6-methyloctyl)-4-(hydroxymethyl)dihydrofuran-2(3H)-one in the cytoplasm. Beta-keto-acid-CoA/ACP reductase, encoded by SCO6264.
- SCB3: (3S,4R)-3-((1R)-1-hydroxy-6-methyloctyl)-4-(hydroxymethyl)dihydrofuran-2(3H)-one [cytoplasm] => SCB3: (3S,4R)-3-((1R)-1-hydroxy-6-methyloctyl)-4-(hydroxymethyl)dihydrofuran-2(3H)-one [extracellular]. SCB3 transport (diffusible molecule), spontaneous (no gene).
- 3-Oxodecanoyl-CoA + Dihydroxyacetone phosphate => 2-oxo-3-(phosphonooxy)propyl 3-oxodecanoate + CoA in the cytoplasm. Acyl-transferase (using beta keto-acyl CoA precursor), encoded by SCO6266.
- 2-oxo-3-(phosphonooxy)propyl 3-oxodecanoate => (4-octanoyl-5-oxo-2,5-dihydrofuran-3-yl)methyl dihydrogen phosphate + H2O in the cytoplasm. Aldol condensation SCB2 precursor (infered as spontaneous), spontaneous (no gene).
- (4-octanoyl-5-oxo-2,5-dihydrofuran-3-yl)methyl dihydrogen phosphate + H+ + NADPH => ((3S,4S)-4-octanoyl-5-oxotetrahydrofuran-3-yl)methyl dihydrogen phosphate + NADP+ in the cytoplasm. Butenolide phosphatase reductase (SCB2 precursor), encoded by SCO6267.
- ((3S,4S)-4-octanoyl-5-oxotetrahydrofuran-3-yl)methyl dihydrogen phosphate + H2O => (3S,4R)-4-(hydroxymethyl)-3-octanoyldihydrofuran-2(3H)-one + Phosphate in the cytoplasm. SCB2 precursor phosphatase, no gene assigned.
- (3S,4R)-4-(hydroxymethyl)-3-octanoyldihydrofuran-2(3H)-one + H+ + NADPH => NADP+ + SCB2: (3S,4R)-4-(hydroxymethyl)-3-((R)-1-hydroxyoctyl)dihydrofuran-2(3H)-one in the cytoplasm. Beta-keto-acid-CoA/ACP reductase, encoded by SCO6264.
- SCB2: (3S,4R)-4-(hydroxymethyl)-3-((R)-1-hydroxyoctyl)dihydrofuran-2(3H)-one [cytoplasm] => SCB2: (3S,4R)-4-(hydroxymethyl)-3-((R)-1-hydroxyoctyl)dihydrofuran-2(3H)-one [extracellular]. SCB2 transport (diffusible molecule), spontaneous (no gene).
- 3-Oxododecanoyl-[acyl-carrier protein] + Dihydroxyacetone phosphate => 2-oxo-3-(phosphonooxy)propyl 3-oxodecanoate + apoprotein in the cytoplasm. Acyl-transferase (using beta keto-acyl ACP precursor), encoded by SCO6266.
- 3-Oxoisodecanoyl-[acyl-carrier protein] + Dihydroxyacetone phosphate => 2-oxo-3-(phosphonooxy)propyl 8-methyl-3-oxononanoate + apoprotein in the cytoplasm. Acyl-transferase (using beta keto-acyl ACP precursor), encoded by SCO6266.

Genes: SCO6266, SCO6267, SCO6264

Subsystem: Butyrolactones Biosynthesis